Reaction: H2O + 2-Pyrone-4,6-dicarboxylate <-> 4-Carboxy-2-hydroxyhexa-2,4-dienedioate (SABIO-RK)
Pathways: Aminobenzoate degradation; Benzoate degradation; Metabolic pathways; Microbial metabolism in diverse environments
KEGG Reaction: R04277